Events in order:
1. Molecular initiating event: NFE2/Nrf2 repression [molecular level]
2. Key event: Activation, HIF1α [cellular level]
3. Key event: Activation Sema6A [cellular level]
4. Key event: Activation, Dll4-Notch pathway [cellular level]
5. Key event: increased，Vascular endothelial dysfunction [tissue level]
6. Key event: Angiogenesis dysfunction [organ level]
7. Adverse outcome: Increase, Vascular disrupting effects [individual level]

Causal links:
- NFE2/Nrf2 repression leads to Activation, HIF1α (adjacent, evidence high, quantitative understanding high)
- Activation, HIF1α leads to Activation Sema6A (adjacent, evidence high, quantitative understanding moderate)
- Activation Sema6A leads to Activation, Dll4-Notch pathway (adjacent, evidence moderate, quantitative understanding moderate)
- Activation, Dll4-Notch pathway leads to increased，Vascular endothelial dysfunction (adjacent, evidence high, quantitative understanding high)
- increased，Vascular endothelial dysfunction leads to Angiogenesis dysfunction (adjacent, evidence high, quantitative understanding high)
- Angiogenesis dysfunction leads to Increase, Vascular disrupting effects (adjacent, evidence high, quantitative understanding high)

Taxa (evidence): human (low), mouse (high), zebrafish (high)
Life stages: All life stages (moderate)
Sex: Mixed (high)

Name: Nrf2 inhibition leading to vascular disrupting effects through activating HIF1α, Semaphorin 6A, and Dll4-Notch pathway
Adverse outcome pathway 508, AOP-Wiki. Short name: Nrf2 inhibition leading to vascular disrupting effects

Abstract:
CVDs are the leading cause of morbidity and mortality worldwide. Vascular network is an important channel of chemical’s ADME process and an essential target of toxic effect. Therefore, it is necessary to elucidate the AOP of vascular disrupting effects. Past studies showed that nuclear factor (erythroid-derived 2)-like 2 (Nrf2) inhibition could regulate the response of key events and the activation of downstream pathways including the activation of HIF1α, activation of Sema6A, activation of Dll4-Notch pathway, vascular endothelial dysfunction and Angiogenesis disfunction, which ultimately leads to vascular disrupting effects. Collectively, As part of an integrated assessment of toxicity, this AOP can identify useful information for assessing adverse outcomes relevant to risk assessment and efficient use of resources for validation through predictive models related to vascular toxicity. In future, AOP-based computer models that simulate vascular disrupting effects can usher-in new virtual screening techniques to predict what might happen to the vascular when exposed to chemicals across different dose-time-stage scenarios.

Background:
This AOP focuses on the vascular disrupting effect via inhibiting the Nrf2-signaling pathway. The abnormal expression of Nrf2 plays an important role in the vasculogenesis and angiogenesis. The postulated molecular initiating event (MIE) for this AOP may be invoked by effects on the inhibition of Nrf2. Downstream key events (KE) include activation, HIF1α, activation Sema6A, activation, Dll4-Notch pathway, vascular endothelial dysfunction. KE relationships (KERs) leading to Angiogenesis dysfunction. The severity of adverse outcomes (vascular disrupting effects) would ultimately vary by anatomical region, organ system, and physiological state when an MIE is invoked. Furthermore, to better elucidate the AOP of vascular disrupting effect, the established AOPs are included.

Overall assessment:
The biological plausibility of KERs is strong due to the available mechanistic evidence present in studies from a wide variety of taxa. Support for the essentiality of the key events can be obtained from a wide diversity of taxonomic groups, with lab rats, mice, and cell lines. Wei et al provided some evidence such as antagonism, knock-outs, or knock-ins to probe the necessity of MIE and KE. Furthermore, the AOP can be anticipated based on broader chemical-specific knowledge. More studies are needed to explore the dose concordance, incidence concordance, and temporal concordance.

Domain of applicability:
- Life Stage Applicability
The AOPs are not life stage specific
- Taxonomic Applicability
Term | Scientific Term | Evidence | Links
Human | Homo sapiens | Low | https://www.ncbi.nlm.nih.gov/Taxonomy/Browser/wwwtax.cgi?mode=Info&id=9606
Mouse | Mus musculus | High | https://www.ncbi.nlm.nih.gov/Taxonomy/Browser/wwwtax.cgi?mode=Info&id=10090
Zebrafish | Danio rerio | High | https://www.ncbi.nlm.nih.gov/Taxonomy/Browser/wwwtax.cgi?mode=Info&id=7955
- Sex Applicability
Mixed

Essentiality of the key events:
The biological plausibility of KERs is strong due to the available mechanistic evidence present in studies from a wide variety of taxa. Nrf2 inhibition causes a variety of cellular responses. The essentiality of KERs is strong due to many evidence from different controlled experimental designs with controls. Support for the essentiality of the key events can be obtained from a wide diversity of taxonomic groups, with lab mice, cell lines, and zebrafish. The empirical support of KERs is largely found in toxicological studies derived from reference chemicals with dose-response and temporal concordance assessed.

Weight of evidence:
The QWOE approach is an analytical method that utilizes causality criteria to assess the evidence-supported postulated AOP[4]. Firstly, the hypothesis of action was presented and the quantitative evaluation of evidence ranging from no evidence (0) to strong for each category (3, strong and −3, strong counter) utilizing the evolved MIEs, KEs, and KERs. Subsequently, a ranked importance-based numerical weight was assigned to Bradford Hill causal considerations, and the composite score and confidence score for MIEs, KEs, and entire AOP were evaluated.
| | | | | |
| Assigned weight | Qualitative rating | | | |
| | MIE | KE1 | KE2 | KE3 | KE4
Biological plausibility | Some in vivo and in vitro evidence suggest that the chemicals can cause the vascular toxicity
Essentiality empirical support | 0.4 | 1 | 1 | 1 | 1 | 1
Dose and incidence concordance | 0.2 | 3 | 3 | 3 | 2 | 3
Empirical support temporal concordance | 0.2 | 3 | 3 | 3 | 2 | 3
Consistency across test systems | 0.1 | 3 | 3 | 3 | 2 | 3
Analogy mutiple studies support KE and KER | 0.1 | 3 | 3 | 3 | 3 | 3
Score | 1 | 2.2 | 2.2 | 2.2 | 1.7 | 2.2
AOP Score | 0.7 | | | | |

Known modulating factors:
Modulating Factor (MF) | Influence or Outcome | KER(s) involved
| |

Quantitative considerations:
Optional field to provide quantitative weight of evidence descriptors.

References:
[1] ELLIS-HUTCHINGS R G, SETTIVARI R S, MCCOY A T, et al. Embryonic vascular disruption adverse outcomes: Linking high throughput signaling signatures with functional consequences [J]. Reproductive toxicology (Elmsford, NY), 2017, 70: 82-96.
[2] KLEINSTREUER N C, JUDSON R S, REIF D M, et al. Environmental impact on vascular development predicted by high-throughput screening [J]. Environ Health Perspect, 2011, 119(11): 1596-603.
[3] LIND L, ARAUJO J A, BARCHOWSKY A, et al. Key Characteristics of Cardiovascular Toxicants [J]. Environ Health Perspect, 2021, 129(9): 95001.
[4] BECKER R A, DELLARCO V, SEED J, et al. Quantitative weight of evidence to assess confidence in potential modes of action [J]. Regulatory toxicology and pharmacology : RTP, 2017, 86: 205-20.
[5] HE F, RU X, WEN T. NRF2, a Transcription Factor for Stress Response and Beyond [J]. International journal of molecular sciences, 2020, 21(13).
[6] REY S, SEMENZA G L. Hypoxia-inducible factor-1-dependent mechanisms of vascularization and vascular remodelling [J]. Cardiovascular research, 2010, 86(2): 236-42.
[7] WEI Y, GONG J, XU Z, et al. Nrf2 in ischemic neurons promotes retinal vascular regeneration through regulation of semaphorin 6A [J]. Proceedings of the National Academy of Sciences of the United States of America, 2015, 112(50): E6927-36.
[8] SEGARRA M, OHNUKI H, MARIC D, et al. Semaphorin 6A regulates angiogenesis by modulating VEGF signaling [J]. Blood, 2012, 120(19): 4104-15.
[9] LOBOV I B, CHEUNG E, WUDALI R, et al. The Dll4/Notch pathway controls postangiogenic blood vessel remodeling and regression by modulating vasoconstriction and blood flow [J]. Blood, 2011, 117(24): 6728-37.
[10] DEANFIELD J E, HALCOX J P, RABELINK T J. Endothelial function and dysfunction: testing and clinical relevance [J]. Circulation, 2007, 115(10): 1285-95.
[11] GODO S, SHIMOKAWA H. Endothelial Functions [J]. Arteriosclerosis, thrombosis, and vascular biology, 2017, 37(9): e108-e14.
[12] INCALZA M A, D'ORIA R, NATALICCHIO A, et al. Oxidative stress and reactive oxygen species in endothelial dysfunction associated with cardiovascular and metabolic diseases [J]. Vascul Pharmacol, 2018, 100: 1-19.
[13] WEI Y, GONG J, XU Z, et al. Nrf2 promotes reparative angiogenesis through regulation of NADPH oxidase-2 in oxygen-induced retinopathy [J]. Free radical biology & medicine, 2016, 99: 234-43.
[14] ZHONG X, QIU J, KANG J, et al. Exposure to tris(1,3-dichloro-2-propyl) phosphate (TDCPP) induces vascular toxicity through Nrf2-VEGF pathway in zebrafish and human umbilical vein endothelial cells [J]. Environmental pollution (Barking, Essex : 1987), 2019, 247: 293-301.
[15] WEI Y, GONG J, THIMMULAPPA R K, et al. Nrf2 acts cell-autonomously in endothelium to regulate tip cell formation and vascular branching [J]. Proceedings of the National Academy of Sciences of the United States of America, 2013, 110(41): E3910-8.
[16] XU Z, WEI Y, GONG J, et al. NRF2 plays a protective role in diabetic retinopathy in mice [J]. Diabetologia, 2014, 57(1): 204-13.
[17] WEI Y, GONG J, YOSHIDA T, et al. Nrf2 has a protective role against neuronal and capillary degeneration in retinal ischemia-reperfusion injury [J]. Free radical biology & medicine, 2011, 51(1): 216-24.
[18] ZHANG J, FUKUHARA S, SAKO K, et al. Angiopoietin-1/Tie2 signal augments basal Notch signal controlling vascular quiescence by inducing delta-like 4 expression through AKT-mediated activation of beta-catenin [J]. The Journal of biological chemistry, 2011, 286(10): 8055-66.
[19] WEI J, ZHANG L, REN L, et al. Endosulfan inhibits proliferation through the Notch signaling pathway in human umbilical vein endothelial cells [J]. Environmental pollution (Barking, Essex : 1987), 2017, 221: 26-36.
[20] PITULESCU M E, SCHMIDT I, GIAIMO B D, et al. Dll4 and Notch signalling couples sprouting angiogenesis and artery formation [J]. Nature cell biology, 2017, 19(8): 915-27.
[21] LIU Z, FAN F, WANG A, et al. Dll4-Notch signaling in regulation of tumor angiogenesis [J]. Journal of cancer research and clinical oncology, 2014, 140(4): 525-36.
[22] HULTGREN N W, FANG J S, ZIEGLER M E, et al. Slug regulates the Dll4-Notch-VEGFR2 axis to control endothelial cell activation and angiogenesis [J]. Nature communications, 2020, 11(1): 5400.
[23] UNGVARI Z, TARANTINI S, KISS T, et al. Endothelial dysfunction and angiogenesis impairment in the ageing vasculature [J]. Nature reviews Cardiology, 2018, 15(9): 555-65.
[24] ALEXANDER Y, OSTO E, SCHMIDT-TRUCKSäSS A, et al. Endothelial function in cardiovascular medicine: a consensus paper of the European Society of Cardiology Working Groups on Atherosclerosis and Vascular Biology, Aorta and Peripheral Vascular Diseases, Coronary Pathophysiology and Microcirculation, and Thrombosis [J]. Cardiovascular research, 2021, 117(1): 29-42.
[25] ZHONG X, YU Y, WANG C, et al. Hippocampal proteomic analysis reveals the disturbance of synaptogenesis and neurotransmission induced by developmental exposure to organophosphate flame retardant triphenyl phosphate [J]. J Hazard Mater, 2021, 404(Pt B): 124111.
[26] ZHONG X, WU J, KE W, et al. Neonatal exposure to organophosphorus flame retardant TDCPP elicits neurotoxicity in mouse hippocampus via microglia-mediated inflammation in vivo and in vitro [J]. Archives of toxicology, 2020, 94(2): 541-52.
[27] TARANTINI S, VALCARCEL-ARES M N, YABLUCHANSKIY A, et al. Nrf2 Deficiency Exacerbates Obesity-Induced Oxidative Stress, Neurovascular Dysfunction, Blood-Brain Barrier Disruption, Neuroinflammation, Amyloidogenic Gene Expression, and Cognitive Decline in Mice, Mimicking the Aging Phenotype [J]. The journals of gerontology Series A, Biological sciences and medical sciences, 2018, 73(7): 853-63.
[28] ZHENG S, WANG Y, GUO W, et al. FOXO6 transcription inhibition of CTRP3 promotes OGD/R-triggered cardiac microvascular endothelial barrier disruption via SIRT1/Nrf2 signaling [J]. Folia morphologica, 2023.
[29] WANG D P, KANG K, SUN J, et al. URB597 and Andrographolide Improve Brain Microvascular Endothelial Cell Permeability and Apoptosis by Reducing Oxidative Stress and Inflammation Associated with Activation of Nrf2 Signaling in Oxygen-Glucose Deprivation [J]. Oxidative medicine and cellular longevity, 2022, 2022: 4139330.
[30] ZHANG Q, LIU J, DUAN H, et al. Activation of Nrf2/HO-1 signaling: An important molecular mechanism of herbal medicine in the treatment of atherosclerosis via the protection of vascular endothelial cells from oxidative stress [J]. Journal of advanced research, 2021, 34: 43-63.
[31] ZHANG H, YUAN B, HUANG H, et al. Gastrodin induced HO-1 and Nrf2 up-regulation to alleviate H2O2-induced oxidative stress in mouse liver sinusoidal endothelial cells through p38 MAPK phosphorylation [J]. Brazilian journal of medical and biological research = Revista brasileira de pesquisas medicas e biologicas, 2018, 51(10): e7439.
[32] ZHANG C, KONG X, MA D. miR-141-3p inhibits vascular smooth muscle cell proliferation and migration via regulating Keap1/Nrf2/HO-1 pathway [J]. IUBMB life, 2020, 72(10): 2167-79.
[33] YANG K, SONG H, YIN D. PDSS2 Inhibits the Ferroptosis of Vascular Endothelial Cells in Atherosclerosis by Activating Nrf2 [J]. Journal of cardiovascular pharmacology, 2021, 77(6): 767-76.
[34] SHA W, ZHAO B, WEI H, et al. Astragalus polysaccharide ameliorates vascular endothelial dysfunction by stimulating macrophage M2 polarization via potentiating Nrf2/HO-1 signaling pathway [J]. Phytomedicine : international journal of phytotherapy and phytopharmacology, 2023, 112: 154667.
[35] LIU L, WANG R, XU R, et al. Procyanidin B2 ameliorates endothelial dysfunction and impaired angiogenesis via the Nrf2/PPARγ/sFlt-1 axis in preeclampsia [J]. Pharmacological research, 2022, 177: 106127.
[36] LI H, ZHUANG W, XIONG T, et al. Nrf2 deficiency attenuates atherosclerosis by reducing LOX-1-mediated proliferation and migration of vascular smooth muscle cells [J]. Atherosclerosis, 2022, 347: 1-16.
[37] ASHINO T, YAMAMOTO M, YOSHIDA T, et al. Redox-sensitive transcription factor Nrf2 regulates vascular smooth muscle cell migration and neointimal hyperplasia [J]. Arteriosclerosis, thrombosis, and vascular biology, 2013, 33(4): 760-8.